MNXR136338: isohexadecanoyl-cardiolipin synthase

Reaction: 2 Diisohexadecanoylphosphatidylglycerol (MNXM5130) = Isohexadecanoylcardiolipin (B. subtilis) (MNXM6298) + glycerol (MNXM89612)
Not balanced or not checked.
Compounds:
- Diisohexadecanoylphosphatidylglycerol (MNXM5130; seedM:cpd15727)
- Isohexadecanoylcardiolipin (B. subtilis) (MNXM6298; seedM:cpd15799)
- glycerol (MNXM89612; chebi:17754), C3H8O3, charge 0, SMILES OCC(O)CO

The same reaction in each source database:
- ModelSEED rxn10342 (isohexadecanoyl-cardiolipin synthase): 2 Diisohexadecanoylphosphatidylglycerol = Glycerol + Isohexadecanoylcardiolipin (B. subtilis)
